CLDN17 (Homo sapiens): relations recorded in Comparative Toxicogenomics Database
Pathway Commons computed the links between genes from records about chemicals. Many just mean that two genes share a chemical or a treatment in the cited papers.

CLDN17 is affected by 2,3,7,8-tetrachlorodibenzodioxine [PMID 23152189]; 3-methylcholanthrene [PMID 20348232]; Benzo[k]fluoranthene [PMID 21635667]; CGP 52608 [PMID 28238834]; Indeno[1,2,3-cd]pyrene [PMID 21635667]; Lactic Acid [PMID 30851411]; benzo[a]pyrene [PMID 27901495]; fulvestrant [PMID 31601247]; sodium arsenite [PMID 28589171]; tetraphene [PMID 21635667].
CLDN17 is in a complex with AHR; RORA.